Pathway figure: Roles of the Mevalonate Pathway and Cholesterol Trafficking in Pulmonary Host Defense
Paper: Roles of the Mevalonate Pathway and Cholesterol Trafficking in Pulmonary Host Defense. Kristin A. Gabor, et al. Curr Mol Pharmacol. 2017;10(1):27-45. PMC6026538, Figure 2
Text mining of the figure suggests these Homo sapiens genes: ABCG1, TLR4, ABCA1, CD36, NLRP3, APOE, IRF3, IL18, IL6

Caption: Recognition of pathogens and their components by their corresponding receptors initiates expression of pro-inflammatory genes (e.g. IL-6). TLR4 and its co-receptor proteins are recruited to ABC transporter-suppressible lipid rafts upon activation by LPS, inducing pro-inflammatory gene expression through IRF3 and NF-κB, while inhibiting LXR-dependent induction of cholesterol efflux genes (ABCA1, ABCG1, apoE). Deficiency of ABCA1 or ABCG1 increases TLR4 surface expression and signaling. LXRs, activated by oxysterols originating from cholesterol synthesized in the ER via the acetyl CoA pathway or internalized by scavenger receptors, suppress NF-κB. Some oxysterols, such as 25HC, have complex actions on host inflammatory responses, inhibiting virus and the inflammasome while augmenting AP-1-dependent gene expression. Many pathogens co-opt host raft components and can hijack raft-associated signaling pathways. Examples shown include Listeria monocytogenes, Pseudomonas aeruginosa, West Nile Virus, and HIV-1. Cholesterol depletion by statins disrupts L. monocytogenes infection by preventing cholesterol-dependent listeriolysin-O-mediated phagosomal escape of bacteria. P. aeruginosa is dependent on membrane rafts for successful propagation. WNV redistributes host cell cholesterol to evade the immune response via inhibition of the JAK-STAT recognition system. HIV-1 requires lipid rafts for assembly and infection of target cells as well as budding, and inhibits ABCA1; however, treatment with 25HC reduces HIV-1 RNA in CD4+ T-cells. ABCA; ATP-binding cassette; TLR, toll like receptor; IL, interleukin; NF-kB, nuclear factor kappa B; LPS, lipopolysaccharide; LXR, Liver X Receptor; 25HC, 25-hydroxycholesterol, ER, endoplasmic reticulum; WNV, West Nile Virus; HIV-1, Human Immunodeficiency Virus-1; SR-B1, Scavenger Receptor B-I.
